Organism: Mus musculus

Receptors in cell-cell communication lists:
Cd4 (T-cell surface glycoprotein CD4): listed by CellChatDB v2, LIANA mouse consensus; MHC-II signalling; cell-cell contact; KEGG: mmu04514

Ligand: H2-DMb1
Protein name: Class II histocompatibility antigen, M beta 1 chain